The Van Gogh-like Protein (VANGL) Family (TC 9.B.369)

Transporter Classification Database family. Class 9: Incompletely Characterized Transport Systems; subclass 9.B: Putative transport proteins. 6 transport systems.

9.B.369.1.1  The 4 TMS Strabismus2 (STB2), Van Gogh-like-1 (VANGL1)protein with 524 aas. It may function with retromer complexes (TC#s 9.A.3 and 9.A.63). Retromer controls planar polarity protein levels and asymmetric localization at intercellular junctions (Strutt et al. 2019). Planar cell polarity (PCP) plays critical roles in developmental and homeostatic processes. Membrane presentation of PCP complexes containing Van Gogh-like (VANGL) transmembrane proteins is central to PCP and can be directed by the scaffold protein scribble (SCRIB) (Almeida et al. 2023).
  Example: STB2 of Homo sapiens
  Protein: VANGL1 (Q8TAA9) - Vang-like protein 1 - Homo sapiens (Human) - 4 TMS - Cell membrane / Multi-pass membrane protein

9.B.369.1.2  Van Gogh Protein of 789 aas and 4 N-terminal TMSs
  Example: VANGL protein of Schistosoma japonicum
  Protein: TNN07401.1 - Van Gogh 2 - Schistosoma japonicum - 3 TMS

9.B.369.1.3  Uncharacterized protein of 702 aas and 4 TMSs
  Example: UP of Fasciola hepatica (liver fluke)
  Protein: THD28296.1 - hypothetical protein D915_000842 - Fasciola hepatica - 3 TMS

9.B.369.1.4  Uncharacterized protein of 770 aas and 4 central TMSs.
  Example: UP of Rodentolepis nana
  Protein: VDO05434.1 - unnamed protein product - Rodentolepis nana - 4 TMS

9.B.369.1.5  Uncharacterized protein of 354 aas and 2 C-terminal TMSs
  Example: UP of Protopolystoma xenopodis
  Protein: VEL21795.1 - unnamed protein product - Protopolystoma xenopodis - 3 TMS

9.B.369.1.6  Uncharacterized protein of 1085 aas and 5 TMSs, 1 N-terminal and 4 together in the central part of the protein.
  Example: UP of Sparganum proliferum
  Protein: VZI30569.1 - unnamed protein product - Sparganum proliferum - 4 TMS